MNXR105538: Amino Acid-Polyamine-Organocation (APC)

Reaction: L-glutamine (MNXM37) [side 1] + L-isoleucine (MNXM728337) [side 2] = L-glutamine (MNXM37) [side 2] + L-isoleucine (MNXM728337) [side 1]
Mass and charge balanced. Transport between compartments.
EC numbers: 2.A.3.8.1

The same reaction in each source database:
- BiGG r1584 (Amino Acid-Polyamine-Organocation (APC)): L-Glutamine [cytosol] + L-Isoleucine [extracellular] = L-Isoleucine [cytosol] + L-Glutamine [extracellular]
- VMH r1584: L-glutamine [extracellular] + L-isoleucine [cytosol] => L-glutamine [cytosol] + L-isoleucine [extracellular]
